GPBP1: pathway-derived functional interactions
Reactome functional interaction network. Organism: Homo sapiens.

GPBP1 is acted on by [expression control] BRCA1, NFKB1.